maleylacetone
Rattus norvegicus, Comparative Toxicogenomics Database, MeSH C460372

Maleylacetone results in decreased activity of protein:
- Gstz1 (PMID 10471397)

Interactions in context:
- GSTZ1 protein affects the metabolism of maleylacetone (PMID 12019185)
